MNXR132896: reaction in the MetaNetX namespace

Reaction: 2 ATP (MNXM3) + 2 NH4(+) (MNXM729302) + cob(III)yrinic acid (MNXM736795) + 2 H2O (WATER) = 2 ADP (MNXM40333) + Cob(II)yrinate diamide (MNXM741311) + 2 phosphate (MNXM9)
Not balanced or not checked.
EC numbers: 6.3.1

The same reaction in each source database:
- SABIO-RK 6714: 2 ATP + 2 H2O + 2 NH3 + Cobyrinate = 2 ADP + 2 Phosphate + Cobyrinate a,c-diamide
